Organisms with evidence: Arabidopsis thaliana, Galium mollugo, Rubia tinctorum
Source: PlantCyc 17.0

Reactions in order:
1. chorismate <=> isochorismate (EC 5.4.4.2)
   enzyme: isochorismate synthase [Arabidopsis thaliana], encoded by ICS2 (AT1G18870), ICS1 (AT1G74710)
   enzyme: isochorismate synthase [Rubia tinctorum], gene not recorded. Note: Two isoforms were purified from elicited cell cultures of Rubia tinctorum. Anthraquinone biosynthesis in Rubia tinctorum was elicited by oomycete Pythium aphanidermatum. Within 24 hours, it was found that alizarin content of the cells was doubled, and that was coupled by a five-fold increase in isochorismate synthase activity. The two isoforms have very similar catalytic properties.
   enzyme: isochorismate synthase [Populus trichocarpa], encoded by ICS; evidence: PMID 19996170. Note: The PtiICS enzyme can complement an entC mutant in E.coli and a sid2-2 mutant in Arabidopsis demonstrating its ability to act as an isochorismate synthase. In addition, a truncated form of the protein that lacked it chloroplastic targetting signal is unable to complement the sid2-2 mutant suggesting that this enzyme is involved in plastidic isochorismate production. Interestingly, throughout many different species and hybrids of poplar, there is evidence for a high degree of alternative splicing of the ICS transcript, which leads to the generation of non-productive transcripts and reduced isochorismate activity. The importance of this regulatory mechanism (which is not observed in Arabidopsis) is still under investigation. One hypothesis is that it may be advantageous for the regulation of SA production to be decoupled from ICS activity in poplar.
   enzyme: isochorismate synthase [Catharanthus roseus], encoded by ICS; evidence: PMID 9952467. Note: Two isoforms of isochorismate synthase have been purified from C. roseus. Isoform I and II have an activity ratio of 1:2. Both isoforms have the same molecular weight on PAGE gel, and they have similar biochemical charateristics. cDNA of isoform II has been cloned.
2. H+ + isochorismate + 2-oxoglutarate => (1R,2S,5S,6S)-2-succinyl-5-enolpyruvyl-6-hydroxycyclohex-3-ene-1-carboxylate + CO2 (EC 2.2.1.9)
   enzyme: 2-succinyl-5-enolpyruvyl-6-hydroxy-3-cyclohexene-1-carboxylate synthase [Galium mollugo], gene not recorded; evidence: PMID 17760421. Note: The conversion of isochorismate (but not chorismate) and 2-oxoglutarate in the presence of thiamine pyrophosphate to 2-succinylbenzoate (OSB) was observed in protein extracts obtained from cell cultures of Galium mollugo. OSB has been isolated from Galium mollugo cell cultures indicating that this intermediate in the menaquinone/phylloquinone biosynthesis naturally occurs in plants. The aromatization leading to OSB is a multistep reaction sequence. At the time of the above mentioned publications it was believed that the first stable intermediate is (1S,6R)-2-succinyl-6-hydroxy-2,4-cyclohexadiene-1-carboxylate (SHCHC), and the enzyme was named SHCHC synthase. However, later work performed with the homologous enzyme from E. coli has revealed that the true product of the enzyme is (1R,2S,5S,6S)-2-succinyl-5-enolpyruvyl-6-hydroxycyclohex-3-ene-1-carboxylate.
   enzyme: 2-succinyl-6-hydroxy-2,4-cyclohexadiene-1-carboxylate synthase [Arabidopsis thaliana], encoded by AT1G68890; evidence: PMID 16617180, 11153266, 15808744. Note: PHYLLO is a multifunctional enzyme that appears to be derived from the fusion of 4 eubacterial genes, menF, menH, menD, and menC. Based on analyses of several mutants in this gene, PHYLLO clearly plays a role in phylloquinol (vitamin K1) biosynthesis upstream of ABC4, but its exact enzymatic activities have not yet been experimentally confirmed. The portion of the protein corresponding to the bacterial menF enzyme is lacking part of the expected C-terminal portion of the enzyme, and the 5.4.4.2/ isochorismate synthase activity associated with this enzyme in bacteria appears to be carried out, instead by the ICS1 and ICS2 enzymes of Arabidopsis. The menD (2.2.1.9 / 2-succinyl-5-enolpyruvyl-6-hydroxy-3-cyclohexene-1-carboxylic-acid synthase) and menC in KB METABASE 4.2.1.113 / o-succinylbenzoic acid synthase) activities are expected to be intact and to enable PHYLLO to perform both of these reactions. The enzymatic function of the menH portion of the enzyme remains most unclear, in part, due to changing activities attributed to the E.coli protein over time. At the time when PHYLLO was initially characterized, menH was originally believed to have activity late in the pathway as a DHNA-CoA thioesterase, however, later analyses revealed that the E.coli purified enzyme is not a functional thiolase, but actually carries out the earlier 4.2.99.20 reaction [PMID 18284213, 19545176]. However, to further complicate matters, there is one report that purified menH from E.coli also has palmityl-CoA esterase activity. None of these activities have been directly tests in PHYLLO. Nevertheless, there is evidence that Arabidopsis has two other enzymes (DHNAT1 and DHNAT2) which do act as functional DHNA-CoA thioesterases. Morevoer, this activity appears to localize to the peroxisomes whereas a fluorescently-tagged PHYLLO protein is found in the chloroplast [PMID 22372525, 16617180]. This suggests that PHYLLO is not catalzying 3.1.2.28 in vivo, but no enzymatic activity has been experimentally associated with the menH C-terminal portion of the protein to date.
3. (1R,2S,5S,6S)-2-succinyl-5-enolpyruvyl-6-hydroxycyclohex-3-ene-1-carboxylate => (1R,6R)-6-hydroxy-2-succinylcyclohexa-2,4-diene-1-carboxylate + pyruvate (EC 4.2.99.20)
   no enzyme is linked to this step in the database
4. (1R,6R)-6-hydroxy-2-succinylcyclohexa-2,4-diene-1-carboxylate => 2-succinylbenzoate + H2O (EC 4.2.1.113)
   enzyme: O-succinylbenzoate synthase [Galium mollugo], gene not recorded
   enzyme: o-succinylbenzoate synthase [Arabidopsis thaliana], encoded by AT1G68890; evidence: PMID 16617180, 11153266, 15808744. Note: PHYLLO is a multifunctional enzyme that appears to be derived from the fusion of 4 eubacterial genes, menF, menH, menD, and menC. Based on analyses of several mutants in this gene, PHYLLO clearly plays a role in phylloquinol (vitamin K1) biosynthesis upstream of ABC4, but its exact enzymatic activities have not yet been experimentally confirmed. The portion of the protein corresponding to the bacterial menF enzyme is lacking part of the expected C-terminal portion of the enzyme, and the 5.4.4.2/ isochorismate synthase activity associated with this enzyme in bacteria appears to be carried out, instead by the ICS1 and ICS2 enzymes of Arabidopsis. The menD (2.2.1.9 / 2-succinyl-5-enolpyruvyl-6-hydroxy-3-cyclohexene-1-carboxylic-acid synthase) and menC in KB METABASE 4.2.1.113 / o-succinylbenzoic acid synthase) activities are expected to be intact and to enable PHYLLO to perform both of these reactions. The enzymatic function of the menH portion of the enzyme remains most unclear, in part, due to changing activities attributed to the E.coli protein over time. At the time when PHYLLO was initially characterized, menH was originally believed to have activity late in the pathway as a DHNA-CoA thioesterase, however, later analyses revealed that the E.coli purified enzyme is not a functional thiolase, but actually carries out the earlier 4.2.99.20 reaction [PMID 18284213, 19545176]. However, to further complicate matters, there is one report that purified menH from E.coli also has palmityl-CoA esterase activity. None of these activities have been directly tests in PHYLLO. Nevertheless, there is evidence that Arabidopsis has two other enzymes (DHNAT1 and DHNAT2) which do act as functional DHNA-CoA thioesterases. Morevoer, this activity appears to localize to the peroxisomes whereas a fluorescently-tagged PHYLLO protein is found in the chloroplast [PMID 22372525, 16617180]. This suggests that PHYLLO is not catalzying 3.1.2.28 in vivo, but no enzymatic activity has been experimentally associated with the menH C-terminal portion of the protein to date.
5. ATP + 2-succinylbenzoate + coenzyme A => 4-(2'-carboxyphenyl)-4-oxobutyryl-CoA + ADP + phosphate (EC 6.2.1.26)
   enzyme: o-succinylbenzoate-CoA ligase [Arabidopsis thaliana], encoded by AT1G30520
   enzyme: O-succinylbenzoate-CoA ligase [Galium mollugo], gene not recorded. Note: Protein extracts obtained from cell cultures of Galium mollugo mediate the conversion of 2-succinylbenzoate (OSB) to 4-(2'-carboxyphenyl)-4-oxobutyryl-CoA in the presence of CoA and ATP. Three CoA esters are generated under in vitro conditions, the mono-CoA ester 4-(2'-carboxyphenyl)-4-oxobutyryl CoA ("aliphatic" CoA, described in this pathway), the mono-CoA ester 2-(3'-carboxypropionyl)benzoyl CoA ("aromatic" CoA), and a di-CoA ester, 4-(2'-carboxyphenyl)-4-oxobutyryl-di-CoA. However, only the "aliphatic" CoA ester was further convertable to 1,4-dihydroxy-2-naphtoic acid (DHNA) by a microbial naphtoate synthase enzyme, indicating that this isomer is the true in vivo product. Unlike the bacterial O-succinylbenzoate-CoA ligase which is AMP and diphosphate forming, the plant enzyme is activated by ATP with ADP and phosphate forming. ADP and phosphate have product inhibition of the enzyme activity. A 50% inhibition was observed with 5.3 mM ADP, and 0.35 mM phosphate, respectively. The enzyme is highly substrate specific. Analogues of O-succinoylbenzoate such as O-malonylbenzoate, benzoylpropionate, benzoate, 2-acetylbenzoate and p-coumarate were not accepted. The enzyme activity requires Mg2+. Ca2+, Cu2+ and Zn2+ could not replace Mg2+, whereas, Ni2+ (85% compared to Mg2+), Mn2+ (75%) and Co2+ (66%) gave partial activity.
6. H+ + 4-(2'-carboxyphenyl)-4-oxobutyryl-CoA => 1,4-dihydroxy-2-naphthoyl-CoA + H2O (EC 4.1.3.36)
   no enzyme is linked to this step in the database
7. 1,4-dihydroxy-2-naphthoyl-CoA + H2O => H+ + 1,4-dihydroxy-2-naphthoate + coenzyme A (EC 3.1.2.28)
   enzyme: 1,4-dihydroxy-2-naphthoyl-CoA thioesterase [Arabidopsis thaliana], encoded by DHNAT2 (AT5G48950); located in peroxisome. Note: DHNAT2 has DHNA-CoA thioesterase activity based on in vitro assays using recombinant enzymes, as well as by its ability to complement a Synechocystis strain Δslr0204 that lacks this activity. In addition, a knockdown dhnat-2 mutant has reduced DHNA-CoA thioesterase activity as well as lower levels of phylloquinone [PMID 22372525]. This enzyme has a notable preference for DHNA-CoA in the in vitro assays. It shows some activity against benzoyl-CoA, but it is an order of magnitude lower than its activity against DHNA-CoA. Recombinant DHNAT2 also has no, or only trace activity when tested against, phenylacetyl-CoA, succinyl-CoA, and palmitoyl-CoA[PMID 22372525]. DHNAT2 has a peroxisomal targeting signal and a DHNAT2:GFP fusion protein appears to be a peroxisomal enzyme in vivo [PMID 22372525, 19329564, 15333753, 15208424]. Interestingly, the experimentally characterized DHNA-CoA thioesterase Slr0204 found in the cyanobacterial species Synechocystis sp. PCC 6803, does not appear to be evolutionarily related to the DHNAT enzymes from Arabidopsis. In fact, further analysis reveals that the Arabidopsis enzymes bear more similarity to proteins involved in menaquinone biosynthesis in the eubacterial order Lactobacillales. Therefore, while the Arabidopsis enzymes appear to be part of the TE11/4HBT-II-type subfamily of CoA-thioesterases, their cyanobacterial counterparts belong to their own TE12/Slr0204-type subfamily [PMID 22372525, 15307895].
   enzyme: 1,4-dihydroxy-2-naphthoyl-CoA thiolesterase [Arabidopsis thaliana], encoded by AT1G68890; evidence: PMID 16617180, 11153266, 15808744. Note: PHYLLO is a multifunctional enzyme that appears to be derived from the fusion of 4 eubacterial genes, menF, menH, menD, and menC. Based on analyses of several mutants in this gene, PHYLLO clearly plays a role in phylloquinol (vitamin K1) biosynthesis upstream of ABC4, but its exact enzymatic activities have not yet been experimentally confirmed. The portion of the protein corresponding to the bacterial menF enzyme is lacking part of the expected C-terminal portion of the enzyme, and the 5.4.4.2/ isochorismate synthase activity associated with this enzyme in bacteria appears to be carried out, instead by the ICS1 and ICS2 enzymes of Arabidopsis. The menD (2.2.1.9 / 2-succinyl-5-enolpyruvyl-6-hydroxy-3-cyclohexene-1-carboxylic-acid synthase) and menC in KB METABASE 4.2.1.113 / o-succinylbenzoic acid synthase) activities are expected to be intact and to enable PHYLLO to perform both of these reactions. The enzymatic function of the menH portion of the enzyme remains most unclear, in part, due to changing activities attributed to the E.coli protein over time. At the time when PHYLLO was initially characterized, menH was originally believed to have activity late in the pathway as a DHNA-CoA thioesterase, however, later analyses revealed that the E.coli purified enzyme is not a functional thiolase, but actually carries out the earlier 4.2.99.20 reaction [PMID 18284213, 19545176]. However, to further complicate matters, there is one report that purified menH from E.coli also has palmityl-CoA esterase activity. None of these activities have been directly tests in PHYLLO. Nevertheless, there is evidence that Arabidopsis has two other enzymes (DHNAT1 and DHNAT2) which do act as functional DHNA-CoA thioesterases. Morevoer, this activity appears to localize to the peroxisomes whereas a fluorescently-tagged PHYLLO protein is found in the chloroplast [PMID 22372525, 16617180]. This suggests that PHYLLO is not catalzying 3.1.2.28 in vivo, but no enzymatic activity has been experimentally associated with the menH C-terminal portion of the protein to date.
   enzyme: 1,4-dihydroxy-2-naphthoyl-CoA thioesterase [Arabidopsis thaliana], encoded by DHNAT1 (AT1G48320); located in peroxisome. Note: DHNAT1 has DHNA-CoA thioesterase activity based on in vitro assays using recombinant enzymes, as well as by its ability to complement a Synechocystis strain Δslr0204 that lacks this activity. In addition, a knockdown dhnat-1 mutant has reduced DHNA-CoA thioesterase activity as well as lower levels of phylloquinone [PMID 22372525]. This enzyme has a notable preference for DHNA-CoA in the in vitro assays and has no, or only trace activity when tested against benzoyl-CoA, phenylacetyl-CoA, succinyl-CoA, and palmitoyl-CoA[PMID 22372525]. DHNAT1 has a peroxisomal targeting signal and appears to be a peroxisomal enzyme in vivo [PMID 22372525, 19329564, 15333753, 15208424]. Interestingly, the experimentally characterized DHNA-CoA thioesterase Slr0204 found in the cyanobacterial speciesSynechocystis sp. PCC 6803, does not appear to be evolutionarily related to the DHNAT enzymes from Arabidopsis. In fact, further analysis reveals that the Arabidopsis enzymes bear more similarity to proteins involved in menaquinone biosynthesis in the eubacterial order Lactobacillales. Therefore, while the Arabidopsis enzymes appear to be part of the TE11/4HBT-II-type subfamily of CoA-thioesterases, their cyanobacterial counterparts belong to their own TE12/Slr0204-type subfamily [PMID 22372525, 15307895].

Genes (7): ICS2, ICS1, ICS, AT1G68890, AT1G30520, DHNAT2, DHNAT1

The pathway described above is: 1,4-dihydroxy-2-naphthoate biosynthesis II (plants)

Identifier: PWY-5791
Pathway class: 1,4-Dihydroxy-2-Naphthoate Biosynthesis
Expected taxonomic range: Cyanobacteriota; Viridiplantae

Summary:
1,4-dihydroxy-2-naphthoate is a branch point metabolite leading to the biosynthesis of menaquinone (vitamin K2, in bacteria), phylloquinone (vitamin K1 in plants), and many plant pigments, including some two-ring naphthoquinones (such as lawsone and juglone) and the three-ring anthraquinones (such as alizarin and munjistin). These pigments are mostly found in Rubiaceae, where at least some of them are phytoalexins involved in plant defense. Many of these pigments were used as dyes since the early human history. The benzenoid ring (or A ring) of 1,4-dihydroxy-2-naphthoate is derived from chorismate, derived via the shikimate pathway. The quinone ring (or B ring) is formed by addition of 2-oxoglutarate. In plant cell cultures protein synthesis and enzyme activities of isochorismate synthase, O-succinylbenzoate synthase, and O-succinylbenzoate-CoA ligase were found coincide with quinone production. Note that the plant pathway and the bacterial pathway differ at the step of O-succinylbenzoate-CoA ligase. The plant enzyme, shown here, hydrolyzes ATP to ADP and phosphate. The bacterial enzymes, such as o-succinylbenzoate—CoA ligase from Escherichia coli, hydrolyze ATP to AMP and pyrophosphate.
